Pentose phosphate pathway in Baumannia cicadellinicola subsp. Homalodisca coagulata

Class: Carbohydrate degradation

Sub-pathway: D-ribose 5-phosphate from D-ribulose 5-phosphate (non-oxidative stage)
Step 1 of 1: Ribose-5-phosphate isomerase A, gene rpiA (BCI_0647), UniProt Q1LSJ4, EC 5.3.1.6
  aldehydo-D-ribose 5-phosphate = D-ribulose 5-phosphate [RHEA:14657]
  Function: Catalyzes the reversible conversion of ribose-5-phosphate to ribulose 5-phosphate.
  Evidence for the pathway: by sequence model

Sub-pathway: D-glyceraldehyde 3-phosphate and beta-D-fructose 6-phosphate from D-ribose 5-phosphate and D-xylulose 5-phosphate (non-oxidative stage)
Step 2 of 3: Transaldolase, gene tal (BCI_0076), UniProt Q1LU10, EC 2.2.1.2
  D-sedoheptulose 7-phosphate + D-glyceraldehyde 3-phosphate = D-erythrose 4-phosphate + beta-D-fructose 6-phosphate [RHEA:17053]
  Location: Cytoplasm
  Function: Transaldolase involved in the non-oxidative phase in the pentose phosphate pathway. Catalyzes the reversible conversion of sedoheptulose-7-phosphate and D-glyceraldehyde 3-phosphate into erythrose-4-phosphate and beta-D-fructose 6-phosphate. Transaldolase is important for the balance of metabolites in the pentose-phosphate pathway.
  Evidence for the pathway: by sequence model
